Pathway figure: DNA damage, inflammation and aging: Insights from mice
Paper: DNA damage, inflammation and aging: Insights from mice. Ermioni S. Arvanitaki, et al. Front Aging. 2022;3:973781. PMC9490123, F1
Possible Homo sapiens genes, matched automatically to the figure's text: CGAS, CPD, SSB, ATRIP, ATM, ATR
Possible Mus musculus genes, matched automatically to the figure's text: Cgas, Cpd, Ssb, Atrip, Atm, Atr

Caption: DNA damage-driven inflammation drives age-related pathology. DNA damage triggers the activation of innate immune responses, which act as a key mediator of tissue degenerative changes and age-related organismal decline. In particular, the presence of DNA breaks, small base modifications or bulky DNA adducts in the mammalian genome triggers the release of DNA moieties in the cytoplasm, which are predominantly sensed by the cGAS/STING signaling pathway stimulating the type I interferon (IFN) response. DNA damage also triggers the activation of NF-κB in the cytoplasm that translocates into the nucleus to activate the transcription of immune response gene targets. Moreover, the accumulation of irreparable DNA lesions may lead to the release of senescence-associated secretory phenotype (SASP) factors, such as cytokines, soluble growth factors, proteases as well as insoluble extracellular matrix components in the surrounding milieu. Cells with compromised genome integrity are also known to secrete extracellular vesicles that target a wide range of recipient cells leading to metabolic reprogramming and systemic inflammation. Eventually, the multiple links between persistent DNA damage and activation of innate immune responses in mammals lead to chronic inflammation that drives tissue deterioration, malfunction and organismal decline with aging. The recent development of rationalized intervention strategies (nucleases, corticosteroids etc.) against direct products of DNA damage itself i.e., nucleic acids or against inflammatory mediators are expected to profoundly lessen the adverse consequences of degenerative features that manifest with advancing age. Intervention methods targeting DNA damage-induced inflammatory stimuli are depicted in red inhibitory arrows.
